Caption: Proposed biosynthetic pathway for LNM featuring (i) the LnmQPIJ hybrid NRPS-AT–less type I PKS with the discrete LnmG AT loading the malonyl CoA extender units to all six PKS modules (, , ), (ii) the LnmKLMF enzymes catalyzing introduction of the β-alkyl branch at C-3 (25-27), (iii) the DUF and SH domains of PKS module-8 of LnmJ catalyzing sulfur incorporation into C-3 of LNM from l-cysteine characterized in this study, and (iv) LNM E1 as the nascent product of the LNM hybrid NRPS-AT-lee type I PKS (), setting the stage to investigate the tailoring steps that convert LNM E1 to LNM. Color coding indicates the moieties installed by NRPS (blue), PKS (red), β-alkyl branch (green), and other tailing enzyme (black), and the green ovals denote AT docking domains. A, adenylation domain; AT, acyltransferase; Cy, condensation/cyclization; DH, dehydratase; DUF, domain of unknown function; KR, ketoreductase; KS, ketosynthase; MT, methyltransferase; Ox, oxidation; PCP, peptidyl carrier protein; SAM, S-adenosylmethionine; SH, PLP-dependent cysteine lyase domain; TE, thioesterase.
Paper: C-S bond cleavage by a polyketide synthase domain. Ming Ma, et al. Proc Natl Acad Sci U S A. 2015 Aug 18;112(33):10359-10364. PMC4547226, F1
Pathway figure: C-S bond cleavage by a polyketide synthase domain
